# Localization of envoplakin and periplakin to the plasma membrane (PM)
KEGG network element N01922, Homo sapiens
Type: Reference

## Definition
(EVPL+PPL) -- KAZN == Desmosome -> (EVPL+PPL)PM

## Steps
1) (EVPL+PPL) binds KAZN.
2) KAZN forms a complex with Desmosome (DSG1, DSG2, DSG3, DSG4+DSC1+JUP+PKP1, PKP2+DSP).
3) Desmosome activates (EVPL+PPL)PM (EVPL+PPL).

## Genes
EVPL; envoplakin (GeneID 2125)
PPL; periplakin (GeneID 5493)
KAZN; kazrin, periplakin interacting protein (GeneID 23254)
DSG1; desmoglein 1 (GeneID 1828)
DSG2; desmoglein 2 (GeneID 1829)
DSG3; desmoglein 3 (GeneID 1830)
DSG4; desmoglein 4 (GeneID 147409)
DSC1; desmocollin 1 (GeneID 1823)
JUP; junction plakoglobin (GeneID 3728)
PKP1; plakophilin 1 (GeneID 5317)
PKP2; plakophilin 2 (GeneID 5318)
DSP; desmoplakin (GeneID 1832)

## Network maps
Cornified envelope formation (nt06545)

## Pathways
Cornified envelope formation (hsa04382)

## Diseases
Ectodermal dysplasia/skin fragility syndrome (H00684)
Striate palmoplantar keratoderma (H00717)
Localized autosomal recessive hypotrichosis (H00784)
Arrhythmogenic right ventricular cardiomyopathy (H00293)

## References
Sevilla LM et al. Mice deficient in involucrin, envoplakin, and periplakin have a defective epidermal barrier. J Cell Biol 179:1599-612 (2007) doi:10.1083/jcb.200706187
Groot KR et al. Kazrin, a novel periplakin-interacting protein associated with desmosomes and the keratinocyte plasma membrane. J Cell Biol 166:653-9 (2004) doi:10.1083/jcb.200312123
